mitochondrial protein C2orf69
KEGG ortholog K28271
Symbol: C2ORF69

Diseases:
Combined oxidative phosphorylation deficiency (H00891)

Functional classification:
KEGG Orthology (KO) > Brite Hierarchies > Protein families: genetic information processing > Mitochondrial biogenesis
Mitochondrial biogenesis > Mitochondrial quality control factors > Regulator of mitochondrial biogenesis > Other regulator of mitochondrial biogenesis

Genes in model organisms:
Homo sapiens (human): C2orf69
Mus musculus (house mouse): 1700066M21Rik
Drosophila melanogaster (fruit fly): CG31122
Arabidopsis thaliana (thale cress): AT2G44850
Rattus norvegicus (rat): C9h2orf69
Danio rerio (zebrafish): zgc:153521
Oryza sativa japonica (Japanese rice): 4330190

References:
Lausberg E et al. C2orf69 mutations disrupt mitochondrial function and cause a multisystem human disorder with recurring autoinflammation. J Clin Invest 131:143078 (2021) doi:10.1172/JCI143078
